EC 4.1.1.21: phosphoribosylaminoimidazole carboxylase

Reaction catalysed:
- 5-amino-1-(5-phospho-D-ribosyl)imidazole-4-carboxylate + H(+) = 5-amino-1-(5-phospho-beta-D-ribosyl)imidazole + CO2
Other names: 1-(5-phosphoribosyl)-5-amino-4-imidazolecarboxylate carboxy-lyase; 5-amino-1-(5-phospho-D-ribosyl)imidazole-4-carboxylate carboxy-lyase; 5-amino-1-ribosylimidazole 5-phosphate carboxylase; 5-phosphoribosyl-5-aminoimidazole carboxylase; AIR carboxylase
Comments:
- While this is the reaction that occurs in vertebrates during purine biosynthesis, two enzymes are required to carry out the same reaction in Escherichia coli, namely EC 6.3.4.18 and EC 5.4.99.18.
- 5-Carboxyamino-1-(5-phospho-D-ribosyl)imidazole is not a substrate.
Class: Lyases (EC 4.-.-.-) > Carbon-carbon lyases (EC 4.1.-.-) > Carboxy-lyases (EC 4.1.1.-)
Rhea reactions: 5-amino-1-(5-phospho-D-ribosyl)imidazole-4-carboxylate + H(+) = 5-amino-1-(5-phospho-beta-D-ribosyl)imidazole + CO2 (RHEA:10792)
Cofactors recorded on its proteins: Mg(2+) (1), Mn(2+) (1)
Pathways recorded on its proteins:
- Purine metabolism; IMP biosynthesis via de novo pathway; 5-amino-1-(5-phospho-D-ribosyl)imidazole-4-carboxylate from 5-amino-1-(5-phospho-D-ribosyl)imidazole (carboxylase route) (20)
- Purine metabolism; IMP biosynthesis via de novo pathway; 5-amino-1-(5-phospho-D-ribosyl)imidazole-4-carboxamide from 5-amino-1-(5-phospho-D-ribosyl)imidazole-4-carboxylate (8)

Swiss-Prot proteins (20 in 20 organisms):
- Archaeoglobus fulgidus (strain ATCC 49558 / DSM 4304 / JCM 9628 / NBRC 100126 / VC-16): purE (O28997)
- Caenorhabditis elegans: paic-1 (Q10457)
- Candida albicans (strain SC5314 / ATCC MYA-2876) (Yeast): ADE2 (Q92210)
- Candida glabrata (strain ATCC 2001 / BCRC 20586 / JCM 3761 / NBRC 0622 / NRRL Y-65 / CBS 138) (Yeast) (Nakaseomyces glabratus): ADE2 (O74197)
- Cryptococcus deneoformans (strain B-3501A) (Cryptococcus neoformans var. neoformans serotype D): ADE2 (P0CQ37)
- Cryptococcus deneoformans (strain JEC21 / ATCC MYA-565) (Cryptococcus neoformans var. neoformans serotype D): ADE2 (P0CQ36)
- Cryptococcus neoformans (strain H99 / ATCC 208821 / CBS 10515 / FGSC 9487) (Cryptococcus neoformans var. grubii serotype A): ADE2 (P0C017)
- Dictyostelium discoideum (Social amoeba): purC/E (Q54QE4)
- Drosophila melanogaster (Fruit fly): Paics (Q9I7S8)
- Gallus gallus (Chicken): AIRC (P38024)
- Homo sapiens (Human): PAICS (P22234)
- Mus musculus (Mouse): Paics (Q9DCL9)
- Ogataea methanolica (Yeast) (Pichia methanolica): ADE1 (Q01930)
- Pongo abelii (Sumatran orangutan) (Pongo pygmaeus abelii): PAICS (Q5RB59)
- Rattus norvegicus (Rat): Paics (P51583)
- Saccharomyces cerevisiae (strain ATCC 204508 / S288c) (Baker's yeast): ADE2 (P21264)
- Schizosaccharomyces pombe (strain 972 / ATCC 24843) (Fission yeast): ade6 (P15567)
- Schwanniomyces occidentalis (Yeast) (Debaryomyces occidentalis): ADE2 (P50504)
- Treponema denticola (strain ATCC 35405 / DSM 14222 / CIP 103919 / JCM 8153 / KCTC 15104): purE (Q73PV9)
- Vigna aconitifolia (Moth bean) (Phaseolus aconitifolius): PURKE (P55195)
